Oxprenolol
organism not stated, Comparative Toxicogenomics Database, MeSH D010096

Oxprenolol results in decreased activity of:
- ADRB2 (PMID 2565392)
